Heterologous synthesis of cycloastragenol in engineered yeasts
Production of cycloastragenol in metabolically engineered yeast. Jingxian Zhang, et al. Eng Microbiol. 2025 Sep;5(3). PMC12967835, F1

Heterologous synthesis of cycloastragenol in engineered yeasts. (A) Cycloastragenol is derived from Astragalus membranaceus, and its structure is shown. (B) Schematic of cycloastragenol biosynthesis in engineered yeasts. (C) Reconstitution of the cycloastragenol biosynthetic pathway in engineered yeasts

Possible Homo sapiens genes, matched automatically to the figure's text: CLEC10A, MGLL, FDFT1, KCNH2, CUZD1, ACSL6, ACSL5
